Malonyl-CoA biosynthesis in Streptococcus pneumoniae (strain ATCC BAA-255 / R6)

Class: Lipid metabolism

Sub-pathway: malonyl-CoA from acetyl-CoA
Step 1 of 1: Acetyl-coenzyme A carboxylase carboxyl transferase subunit alpha, gene accA (spr0387), UniProt Q8DR13, EC 2.1.3.15
  N(6)-carboxybiotinyl-L-lysyl-[protein] + acetyl-CoA = N(6)-biotinyl-L-lysyl-[protein] + malonyl-CoA [RHEA:54728]
  Location: Cytoplasm
  Function: Component of the acetyl coenzyme A carboxylase (ACC) complex. First, biotin carboxylase catalyzes the carboxylation of biotin on its carrier protein (BCCP) and then the CO(2) group is transferred by the carboxyltransferase to acetyl-CoA to form malonyl-CoA.
  Evidence for the pathway: by sequence model
Step 1 of 1: Acetyl-coenzyme A carboxylase carboxyl transferase subunit beta, gene accD (spr0386), UniProt Q7CRB7, EC 2.1.3.15
  N(6)-carboxybiotinyl-L-lysyl-[protein] + acetyl-CoA = N(6)-biotinyl-L-lysyl-[protein] + malonyl-CoA [RHEA:54728]
  Cofactors: Zn(2+)
  Location: Cytoplasm
  Evidence for the pathway: by sequence model
